RAB17
Organism: Homo sapiens
Identifier: Q9H0T7
Protein name: Ras-related protein Rab-17

Regulation collected from pathway and interaction resources:
ACVR1 (Activin receptor type-1) acts on RAB17 [HPRD, PhosphoPoint; PMID 15761153]
hsa-miR-370-3p targets the mRNA of RAB17 [miRTarBase; PMID 33380810]
Binding partners, no direction known: NUDT3 [HPRD, SPIKE; PMID 16169070]; S100A8 [HPRD, SPIKE; PMID 16169070]

Intercellular roles and location: intracellular